PSPH (Homo sapiens): relations recorded in PathBank
Pathway Commons derived these pairs by rule from the database's reactions. Any PMIDs belong to those reactions, and may not test the pair.

PSPH catalyses a step that precedes the step catalysed by SPTLC1 [PMID 9188776, 9363775, 9573387, 10722674, 12213811, 17023427 and 10 more]; SPTLC2 [PMID 9188776, 9363775, 9573387, 10722674, 12213811, 17023427 and 10 more].